Tetrahydrofolate biosynthesis in Plasmodium berghei (strain Anka)

Class: Cofactor biosynthesis

Sub-pathway: 5,6,7,8-tetrahydrofolate from 7,8-dihydrofolate
Step 1 of 1: Bifunctional dihydrofolate reductase-thymidylate synthase, UniProt Q27713, EC 1.5.1.3, 2.1.1.45
  (6S)-5,6,7,8-tetrahydrofolate + NADP(+) = 7,8-dihydrofolate + NADPH + H(+) [RHEA:15009]
  dUMP + (6R)-5,10-methylene-5,6,7,8-tetrahydrofolate = 7,8-dihydrofolate + dTMP [RHEA:12104]
  Function: Bifunctional enzyme. Involved in de novo dTMP biosynthesis. Key enzyme in folate metabolism. Catalyzes an essential reaction for de novo glycine and purine synthesis, DNA precursor synthesis, and for the conversion of dUMP to dTMP (By similarity).
